ACBD3: innate immunity interactions
Curated in InnateDB. Organism: Homo sapiens.

- ACBD3 interacts with ELAVL1 (physical association; ACBD3 rna). anti bait coimmunoprecipitation, epithelial cell, cervical cancer cell line, PMID 19322201